ACTN3 (Homo sapiens): relations recorded in Comparative Toxicogenomics Database
This database curates links between chemicals and genes. Its gene-to-gene pairs are inferred by rule, often only because both genes are linked to the same chemical, so the cited papers may not show a direct effect.

ACTN3 has its expression controlled by NOG [PMID 27188386].
ACTN3 is affected by Arsenic Trioxide [PMID 20458559]; CGP 52608 [PMID 28238834]; Licochalcone B [PMID 33647349]; N-methyl-4-phenylpyridinium [PMID 24810058]; all-trans-retinoic acid [PMID 21934132]; aristolochic acid A [PMID 33212167]; benzo[a]pyrene [PMID 27901495]; bisphenol A [PMID 31601247, 33376534]; cisplatin [PMID 30871063]; dorsomorphin [PMID 27188386]; doxorubicin [PMID 30031762]; mercury dibromide [PMID 26272509, 27188386]; methylmercury chloride [PMID 28001369]; phenylmercury acetate [PMID 26272509, 27188386]; sunitinib [PMID 31533062]; trichostatin A [PMID 26272509, 27188386]; triclosan [PMID 30510588]; valproic acid [PMID 23179753, 24383497, 24935251, 25979313, 26272509, 27188386 and 1 more].
ACTN3 is in a complex with RORA.